# CTNNB1-DNMT1 complex

Organism: Homo sapiens
Source: CORUM
Cell line: HC-116 cells; HEK293 cells
Purification: coimmunoprecipitation; mass spectrometry studies of complexes; western blot
Reference: PMID 25753001

The protein interaction between beta-Catenin and DNMT1 regulates Wnt signaling and DNA methylation in colorectal cancer cells (PMID: 25753001).

Subunits (2):
- DNMT1 (DNA methyltransferase 1): DNA (cytosine-5)-methyltransferase 1
- CTNNB1 (catenin beta 1): Catenin beta-1

Functions: DNA (cytosine-5-)-methyltransferase activity; beta-catenin binding; DNA-methyltransferase activity; regulation of Wnt signaling pathway
Disease: Colorectal cancer (PMID: 25753001).
Drugs: The two DNMT inhibitors azacitidine (5-Aza) and decitabine are hypomethylating agents (HMAs) currently approved for clinical use (PMID: 29301553). They are the most commonly used nucleoside agents in cancer. After cellular uptake, the first limiting step is the ATP-dependent phosphorylation of nucleosides to form monophosphorylated nucleotides. These monophosphorylated nucleotides are incorporated into DNA in the place of cytosine. Then, DNMTs recognize the azacytosine-guanine dinucleotide and catalyze the methylation reaction by forming a covalent bond with the cytosine ring. The covalent complex at C6 cannot be resolved through b-elimination, because of the presence of a nitrogen atom at position 5. Covalently trapped DNMTs are degraded, resulting in the depletion of cellular DNMTs. Decitabine can decrease DNMT1 and DNMT3A expression, reversing abnormal transcription activation, while azacitidine only targets DNMT1 (PMID: 34452630, 37345101). Zebularine is a DNMT1-specific mechanistic inhibitor (PMID: 17085482).
